Glycogen
Mytilus galloprovincialis, Comparative Toxicogenomics Database, MeSH D006003

Effects on cell and tissue processes:
- [sodium arsenate results in decreased regulation of primary metabolic process] which results in decreased abundance of Glycogen, in Tissues (PMID 26901476)
